# C1b-C1x:O2b+*-*+C2y:C2b-C1x; C1b-C2x:*-*:C1b+C2c-C1x+C2y; C2b-C1x:*-*:C1b+C2c-C1x+C2y; C2b-C2y:*-C1x:C1b+C2c-C1x+C2c
KEGG reaction class RC02585 (atom-type changes at the reaction centre, the different atoms and the matched atoms)

Substrate-product pairs:
* trans,trans-Farnesyl diphosphate / (E)-gamma-Bisabolene

Reactions:
* trans,trans-Farnesyl diphosphate <=> (E)-gamma-Bisabolene + Diphosphate (R09619)
